ANGPTL5 (Homo sapiens): relations recorded in Comparative Toxicogenomics Database

ANGPTL5 is affected by 2,3,7,8-tetrachlorodibenzodioxine [PMID 26159488]; aflatoxin B1 [PMID 27153756]; benzo[a]pyrene [PMID 22316170, 27901495]; endosulfan [PMID 26159488]; fulvestrant [PMID 31601247]; silicon dioxide [PMID 23806026]; valproic acid [PMID 29154799].